Histidine metabolism in Haemonchus contortus
Subsystem of Haecon_GEMv05, a genome-scale metabolic model of Haemonchus contortus. It holds 14 reactions and 24 genes.

1. Hydrolysis of homocarnosine (MAR04607), EC 3.4.13.18, 3.4.13.20
   H2O + homocarnosine => 4-aminobutyrate + histidine  (cytosol)
   Genes: V3C99_015651 or V3C99_017660
   Evidence: PMID 2334521, 4026801

2. L-histidine carboxy-lyase (histamine-forming) (MAR04428), EC 4.1.1.22, 4.1.1.28
   H+ + histidine => CO2 + histamine  (cytosol)
   Genes: V3C99_010875
   Evidence: PMID 11513473, 6778871

3. L-histidine ammonia-lyase (urocanate-forming) (MAR04437), EC 4.3.1.3
   histidine => H+ + NH3 + urocanate  (cytosol)
   Genes: V3C99_013229
   Evidence: PMID 9432011

4. MAR05337, EC 2.5.1.-
   GSH + urocanate <=> S-[2-carboxy-1-(1H-imidazol-4-yl)ethyl]glutathione  (cytosol)
   Genes: V3C99_004124 or V3C99_012881 or V3C99_013907
   Evidence: PMID 11669511

5. MAR05336, EC 3.5.1.-
   2 H2O + S-[2-carboxy-1-(1H-imidazol-4-yl)ethyl]glutathione <=> glutamate + glycine + S-[2-carboxy-1-(1H-imidazol-4-yl)ethyl]-L-cysteine  (cytosol)
   Genes: V3C99_005681 or V3C99_007420 or V3C99_014358

6. MAR05338, EC 2.3.1.199
   acetyl-CoA + S-[2-carboxy-1-(1H-imidazol-4-yl)ethyl]-L-cysteine => CoA + H+ + N-acetyl-S-[2-carboxy-1-(1H-imidazol-4-yl)ethyl]-L-cysteine  (cytosol)
   Genes: V3C99_002801 or V3C99_007688 or V3C99_008382 or V3C99_008516 or V3C99_009904
   Evidence: PMID 8898873, 11669511

7. MAR05339, EC 3.5.1.-
   H2O + N-acetyl-S-[2-carboxy-1-(1H-imidazol-4-yl)ethyl]-L-cysteine <=> acetate + S-[2-carboxy-1-(1H-imidazol-4-yl)ethyl]-L-cysteine  (cytosol)
   Genes: V3C99_005681 or V3C99_007420 or V3C99_014358
   Evidence: PMID 11669511, 8898873

8. MAR05340, EC 3.5.1.-
   H2O + S-[2-carboxy-1-(1H-imidazol-4-yl)ethyl]-L-cysteine => NH4+ + S-[2-carboxy-1-(1H-imidazol-4-yl)ethyl]-3-thiolactate  (cytosol)
   Genes: V3C99_005681 or V3C99_007420 or V3C99_014358
   Evidence: PMID 11669511

9. Formation of Methyl-Histidine (MAR09939), EC 2.1.1.-
   histidine + SAM <=> H+ + SAH + 3-Methylhistidine  (cytosol)
   Evidence: PMID 21962087

10. MAR04426, EC 2.3.1.88
   acetylcarnosine + CoA + H+ <=> acetyl-CoA + carnosine  (cytosol)
   Genes: V3C99_002979 or V3C99_008535 or V3C99_016773
   Evidence: PMID 9916263, 11390029, 1127438

11. N-methylhistamine:oxygen oxidoreductase (deaminating) (MAR04430), EC 1.4.3.4
   H2O + N-methylhistamine + O2 => H+ + H2O2 + methylimidazole-acetaldehyde + NH3  (cytosol)
   Genes: V3C99_013828

12. 4-imidazolone-5-propanoate amidohydrolase (MAR04660), EC 3.5.2.7
   4-imidazolone-5-propanoate + H2O => H+ + N-formimino-L-glutamate  (cytosol)
   Genes: V3C99_001595
   Evidence: PMID 13739526, 13914653

13. Imidazole acetaldehyde:NAD+ oxidoreductase (MAR08784), EC 1.2.1.3
   H2O + imidazole-4-acetaldehyde + NAD+ => 2 H+ + imidazole-4-acetate + NADH  (cytosol)
   Genes: V3C99_001141 or V3C99_001712 or V3C99_013685 or V3C99_013686

14. Imidazole acetaldehyde:NAD+ oxidoreductase (MAR08786), EC 1.2.1.4, 1.2.1.5
   H2O + imidazole-4-acetaldehyde + NAD+ => 2 H+ + imidazole-4-acetate + NADH  (mitochondria)
   Genes: V3C99_001712 or V3C99_013685 or V3C99_013686

Genes: V3C99_015651, V3C99_017660, V3C99_002979, V3C99_008535, V3C99_016773, V3C99_010875, V3C99_013828, V3C99_013229, V3C99_001595, V3C99_005681, V3C99_007420, V3C99_014358, V3C99_004124, V3C99_012881, V3C99_013907, V3C99_002801, V3C99_007688, V3C99_008382, V3C99_008516, V3C99_009904, V3C99_001141, V3C99_001712, V3C99_013685, V3C99_013686